gold cyanide
Homo sapiens, Comparative Toxicogenomics Database, MeSH C043041

Gold cyanide binds to protein:
- ALB (PMID 16791640)
- FCGR3 (PMID 10666595)

Gold cyanide results in decreased activity of protein:
- TGFB1 (PMID 31652400)

Interactions in context:
- gold cyanide inhibits the reaction [TGFB1 protein results in increased phosphorylation of SMAD3 protein] (PMID 31652400)

Effects on cell and tissue processes:
- gold cyanide results in decreased cellular metabolic process, in Embryo, Mammalian, Neural Stem Cells, Cells, Cultured (PMID 31652400)
